MNXR177230: RXN-8436.c

Reaction: fagopyritol B1 + Galactosides = fagopyritol B2
Not balanced or not checked.
Compounds:
- fagopyritol B1 (MNXM11545; chebi:133330), C12H22O11, charge 0, SMILES OC[C@H]1O[C@H](O[C@H]2[C@@H](O)[C@H](O)[C@H](O)[C@@H](O)[C@@H]2O)[C@H](O)[C@@H](O)[C@H]1O
- Galactosides (MNXM737972; seedM:cpd27138), C6H11O6*, charge 0, SMILES [*]OC1O[C@H](CO)[C@H](O)[C@H](O)[C@H]1O
- fagopyritol B2 (MNXM11546; metacycM:CPD-8254), C18H32O16, charge 0, SMILES OC[C@H]1O[C@H](OC[C@H]2O[C@H](O[C@H]3[C@@H](O)[C@H](O)[C@H](O)[C@@H](O)[C@@H]3O)[C@H](O)[C@@H](O)[C@H]2O)[C@H](O)[C@@H](O)[C@H]1O

The same reaction in each source database:
- ModelSEED rxn24922 (RXN-8436.c): 2-O-alpha-D-galactopyranosyl-D-chiro-inositol + Galactosides = O-alpha-D-galactopyranosyl-(1->6)-O-alpha-D-galactopyranosyl-(1->2)-1D-chiro-inositol
